Taraxerol
KEGG compound C08637

[Properties]
* Formula: C30H50O
* Exact mass: 426.3862
* Mol weight: 426.72

[Reactions]
* (S)-2,3-Epoxysqualene <=> Taraxerol (R09476, EC 5.4.99.35)

[Pathways]
* Sesquiterpenoid and triterpenoid biosynthesis (map00909)
* Biosynthesis of secondary metabolites (map01110)

[Classification]
* Lipids > PR  Prenol lipids > PR01 Isoprenoids > PR0106 C30 isoprenoids (triterpenes) > PR010616 Taraxerane, multiflorane, glutinane and friedelane triterpenoids
* Phytochemical compounds > Terpenoids > Triterpenoids (C30) > Dammarenes

[Cross-references]
* CAS: 127-22-0
* PubChem: 10830
* ChEBI: 9402
* KNApSAcK: C00003758
* NIKKAJI: J108.005I
